N-((2-(hydroxyaminocarbonyl)methyl)-4-methylpentanoyl)-3-(2'-naphthyl)alanylalanine, 2-aminoethylamide
Bos taurus, Comparative Toxicogenomics Database, MeSH C092152

Interactions in context:
- N-((2-(hydroxyaminocarbonyl)methyl)-4-methylpentanoyl)-3-(2'-naphthyl)alanylalanine, 2-aminoethylamide inhibits the reaction [Estradiol results in increased phosphorylation of and results in increased activity of MAPK1 protein] (PMID 15615701)
- N-((2-(hydroxyaminocarbonyl)methyl)-4-methylpentanoyl)-3-(2'-naphthyl)alanylalanine, 2-aminoethylamide inhibits the reaction [Resveratrol results in increased phosphorylation of and results in increased activity of MAPK1 protein] (PMID 15615701)
- N-((2-(hydroxyaminocarbonyl)methyl)-4-methylpentanoyl)-3-(2'-naphthyl)alanylalanine, 2-aminoethylamide inhibits the reaction [Estradiol results in increased phosphorylation of and results in increased activity of MAPK3 protein] (PMID 15615701)
- N-((2-(hydroxyaminocarbonyl)methyl)-4-methylpentanoyl)-3-(2'-naphthyl)alanylalanine, 2-aminoethylamide inhibits the reaction [Resveratrol results in increased phosphorylation of and results in increased activity of MAPK3 protein] (PMID 15615701)
